# L20_leader regulon

Organism: Lactobacillus delbrueckii subsp. bulgaricus ATCC BAA-365
Source: RegPrecise 3
Regulator type: RNA regulatory element
Size: 3 genes in 1 operons
Method: comparative genomics reconstruction; positions are relative to the first gene's start codon

Regulated operons:
- infC-rpmI-rplT. Element: TGAGAACAAGAAGAA... at -160 (score 67.2). Genes: infC (LBUL_1398): Translation initiation factor 3; rpmI (LBUL_1397): LSU ribosomal protein L35p; rplT (LBUL_1396): LSU ribosomal protein L20p.

Biological process: Ribosome biogenesis
Regulator family: RF00558
Regulog: L20_leader - Lactobacillaceae
